Organism: Campylobacter curvus (strain 525.92)

Sub-pathway: dimethylallyl diphosphate from (2E)-4-hydroxy-3-methylbutenyl diphosphate
Step 1 of 1: 4-hydroxy-3-methylbut-2-enyl diphosphate reductase, gene ispH (Ccur92_05530), UniProt A7GXB5, EC 1.17.7.4
  isopentenyl diphosphate + 2 oxidized [2Fe-2S]-[ferredoxin] + H2O = (2E)-4-hydroxy-3-methylbut-2-enyl diphosphate + 2 reduced [2Fe-2S]-[ferredoxin] + 2 H(+) [RHEA:24488]
  dimethylallyl diphosphate + 2 oxidized [2Fe-2S]-[ferredoxin] + H2O = (2E)-4-hydroxy-3-methylbut-2-enyl diphosphate + 2 reduced [2Fe-2S]-[ferredoxin] + 2 H(+) [RHEA:24825]
  Cofactors: [4Fe-4S] cluster
  Evidence for the pathway: by sequence model

Pathway: dimethylallyl diphosphate biosynthesis (isoprenoid biosynthesis) in Campylobacter curvus (strain 525.92).
